Organism: Bos taurus
Type: enzyme
General function: Involved in DNA binding
Specific function: Participates in DNA repair and in chromosomal DNA replication.

Associated metabolites
Pyrophosphate

Protein: DNA polymerase epsilon subunit 2 (gene POLE2, UniProt A7YWS7, BMDBP01111)